2 reactions in ModelSEED biochemistry, ordered through shared intermediates.

1. unnamed reaction (rxn42179): O2 + 2 H+ + Alpha-linolenoyl-groups + 2 FERROCYTOCHROME-B5 <=> 2 H2O + 2 FERRICYTOCHROME-B5 + Coniferonoyl-Lipid. EC 1.14.19.12
2. unnamed reaction (rxn44106): O2 + 2 H+ + 2 FERROCYTOCHROME-B5 + Linoleoyl-groups <=> 2 H2O + 2 FERRICYTOCHROME-B5 + pinolenoyl-lipid

The MetaCyc pathway above is pinolenate and coniferonate biosynthesis.
Classes: Polyunsaturated Fatty Acid Biosynthesis; Unsaturated Fatty Acid Biosynthesis; Fatty Acid Biosynthesis; Fatty Acid and Lipid Biosynthesis